Ortholog: methylenetetrahydrofolate dehydrogenase(NAD+) / 5,10-methenyltetrahydrofolate cyclohydrolase
KEGG ortholog K13403
Symbol: MTHFD2
EC: 1.5.1.15, 3.5.4.9

Reactions catalysed:
5,10-Methylenetetrahydrofolate + NAD+ <=> 5,10-Methenyltetrahydrofolate + NADH (R01218)
5,10-Methenyltetrahydrofolate + H2O <=> 10-Formyltetrahydrofolate + H+ (R01655)

Pathways:
One carbon pool by folate (map00670)
Metabolic pathways (map01100)
Biosynthesis of cofactors (map01240)

Modules:
C1-unit interconversion, eukaryotes (M00141)

Functional classification:
Enzymes > 1. Oxidoreductases > 1.5  Acting on the CH-NH group of donors > 1.5.1  With NAD+ or NADP+ as acceptor > 1.5.1.15  methylenetetrahydrofolate dehydrogenase (NAD+)
Enzymes > 3. Hydrolases > 3.5  Acting on carbon-nitrogen bonds, other than peptide bonds > 3.5.4  In cyclic amidines > 3.5.4.9  methenyltetrahydrofolate cyclohydrolase

Genes in model organisms:
Homo sapiens (human): MTHFD2, MTHFD2L
Mus musculus (house mouse): Mthfd2, Mthfd2l
Drosophila melanogaster (fruit fly): Nmdmc
Caenorhabditis elegans (nematode): dao-3
Rattus norvegicus (rat): 134479019, Mthfd2l, Mthfd2
Danio rerio (zebrafish): mthfd2, mthfd2l

Cross-references:
GO: 0004487 0004477

References:
Price BD and Laughon A. The isolation and characterization of a Drosophila gene encoding a putative NAD-dependent methylenetetrahydrofolate dehydrogenase-methenyltetrahydrofolate cyclohydrolase. Biochim Biophys Acta 1173:94-8 (1993) PMID:8485162
